S-adenosyl-L-methionine biosynthesis

Organism: Escherichia coli K-12 MG1655
Source: EcoCyc 27.1

Identifier: SAM-PWY
Synonyms: S-adenosylmethionine biosynthesis
Pathway class: S-adenosyl-L-methionine Biosynthesis
Part of: aspartate superpathway; superpathway of S-adenosyl-L-methionine biosynthesis
Linked pathways: L-methionine -> L-methionine biosynthesis I -> methionine transport
Evidence: experimental

Summary:
It has been said that no biological compound functions in as many different types of biological reactions as S-adenosyl-L-methionine (known as SAM or AdoMet). It is probably second only to ATP in the variety of reactions for which it serves as a cofactor. SAM is found in all living organisms, and fulfills three important roles:

* In transmethylation, SAM is the principal biological methyl donor.

* In transsulfuration, the sulfur atom of the SAM molecule is converted via a series of enzymatic steps to cysteine, a precursor of taurine and glutathione, a major cellular anti-oxidant.

* In polyamine biosynthesis, SAM is the donor of aminopropyl groups.

The structure of SAM was first elucidated by Cantoni in 1951 [PMID 14832232]. The key to SAM's activity lies in the presence of the high energy sulfonium ion, which activates each of the attached carbons toward nucleophilic attack. In most cases, SAM reacts by transfer of the S-methyl group to a long list of possible acceptors in transmethylation reactions.

SAM is synthesized in the cytosol of every cell from L-methionine and ATP; in E. coli, the reaction is catalyzed by methionine adenosyltransferase. In this unusual reaction, the adenosyl moiety of ATP is transferred to methionine, forming a sulfonium ion which is a high energy reagent that can easily transfer its methyl group to a large variety of acceptor substrates including nucleic acids, proteins, phospholipids, biologic amines, and a long list of small molecules [PMID 10762064].

Steps:
1. ATP + L-methionine + H2O => S-adenosyl-L-methionine + phosphate + diphosphate (EC 2.5.1.6; S-ADENMETSYN-RXN)
   enzyme: methionine adenosyltransferase, encoded by metK (b2942); cofactors: K+, Mg2+; inhibited by S-carbamylcysteine (competitive), diimidotriphosphate (competitive), PPPi (competitive), L-norleucine, AMPPNP (competitive), diphosphate (noncompetitive), UO2+, S-adenosyl-L-methionine (competitive), phosphate (noncompetitive); Km ATP 73 µM, ATP 83 µM, L-methionine 92 µM, L-methionine 110 µM, L-methionine 80 µM, ATP 100 µM; kcat L-methionine 1.5 /s, S-adenosyl-L-methionine 0.000417 /s; evidence: experimental, PMID 4577753, 6251075, 6257692, 2115868, 10757994, 12135357, 10660564, 10551856

Genes (1): metK
